aspartate beta-hydroxylase
KEGG ortholog K00476
Symbol: ASPH
EC: 1.14.11.16

Pathways
* Calcium signaling pathway (map04020)
* Cardiac muscle contraction (map04260)

Diseases
* FDLAB syndrome (H02255)

Functional classification
* Enzymes > 1. Oxidoreductases > 1.14  Acting on paired donors, with incorporation or reduction of molecular oxygen > 1.14.11  With 2-oxoglutarate as one donor, and incorporation of one atom of oxygen into each donor > 1.14.11.16  peptide-aspartate beta-dioxygenase

Genes in model organisms
* Homo sapiens (human): ASPH
* Mus musculus (house mouse): Asph
* Drosophila melanogaster (fruit fly): Asph
* Caenorhabditis elegans (nematode): K09A9.6
* Rattus norvegicus (rat): Asph
* Danio rerio (zebrafish): unm_hu7910

Cross-references
* GO: 0004597

References
* Dinchuk JE et al. Absence of post-translational aspartyl beta-hydroxylation of epidermal growth factor domains in mice leads to developmental defects and an increased incidence of intestinal neoplasia. J Biol Chem 277:12970-7 (2002) doi:10.1074/jbc.M110389200
